4-hydroxy-2-decenal
Homo sapiens, Comparative Toxicogenomics Database, MeSH C044135

Interactions in context:
- AKR1B1 protein affects the reduction of 4-hydroxy-2-decenal (PMID 11306073)
- GSTA4 protein affects the metabolism of 4-hydroxy-2-decenal (PMID 9461507)
